Dihydroxyphenylalanine
Homo sapiens, Comparative Toxicogenomics Database, MeSH D004295

Interactions in context:
- Manganese promotes the reaction [SULT1A3 protein results in increased sulfation of Dihydroxyphenylalanine] (PMID 12424257)
- SULT1A3 protein results in increased sulfation of Dihydroxyphenylalanine (PMID 12424257)
